Reaction: 2-Acyl-sn-glycero-3-phosphoglycerol (n-C18:1) (MNXM3455) + Cis-octadec-11-enoyl-[acyl-carrier protein] (n-C18:1) (MNXM89950) = Phosphatidylglycerol (dioctadec-11-enoyl, n-C18:1) (MNXM731815) + acyl carrier protein
Not balanced or not checked.
Compounds:
- 2-Acyl-sn-glycero-3-phosphoglycerol (n-C18:1) (MNXM3455; biggM:2agpg181), C24H46O9P, charge -1, SMILES CCCCCCC=CCCCCCCCCCC(=O)OCC(O)COP(=O)([O-])OCC(O)CO
- Cis-octadec-11-enoyl-[acyl-carrier protein] (n-C18:1) (MNXM89950; biggM:octeACP), C29H53N2O8PS*, charge -1, SMILES [*]OP(=O)([O-])OCC(C)(C)C(O)C(=O)NCCC(=O)NCCSC(=O)CCCCCCCCCCCCCCCC=C
- Phosphatidylglycerol (dioctadec-11-enoyl, n-C18:1) (MNXM731815; biggM:pg181), C42H78O10P, charge -1, SMILES CCCCCCC=CCCCCCCCCCC(=O)OCC(COP(=O)([O-])OCC(O)CO)OC(=O)CCCCCCCCCC=CCCCCCC
- acyl carrier protein (named as in the source reaction)

The same reaction in each source database:
- BiGG: Acyl carrier protein + Phosphatidylglycerol (dioctadec-11-enoyl, n-C18:1) = 2-Acyl-sn-glycero-3-phosphoglycerol (n-C18:1) + Cis-octadec-11-enoyl-[acyl-carrier protein] (n-C18:1)

Names: 2 acyl acyl carrier protein glycerophospho glycerol acyltransferase n C160

Source identifiers: BiGG 2AACLPGT181
MetaNetX MNXR153850
